Possible Homo sapiens genes, matched automatically to the figure's text: HTT, MAPT, NTT, PRNP, TFEB, ADAM17, ADAM9, NRL, ASCL1, LMX1A, NR4A2, CNGA1

Caption: Epigenomic editors can prevent the onset of neurodegenerative disorders. (A) repression of mutated copy of HTT can prevent huntingtin aggregates formation and save Huntington’s disease patients. (B) repression of PRNP expression can prevent neuronal death because of prion aggregates. (C) to treat Alzheimer’s disease, we can (1) repress MAPT to diminish TauHF aggregation; (2) repress APP to avoid Aβ plaque formation; (3) decrease BACE1 and increase ADAM9/17 expression to direct APP cleavage through a non-amyloidogenic pathway; (4) activate TFEB expression to accelerate protein cleavage. (D) to treat Parkinson’s disease, we can (1) activate GDNF, NRF2 and other neuroprotective genes to decrease ROS level and neuronal mortality; (2) repress SCNA to avoid α-synuclein aggregate generation; (3) activate ASCL1, LMX1A and NR4A2 in astrocytes to reprogram them into neurons in vivo. (E) to avoid retinal degeneration in retinitis pigmentosa patients, we can: (1) repress NRL for direct reprogramming of rods into cones; (2) activate OPN1MV and CNGA1 to better capture light quants. “(?)” indicates some future directions for which no evidence in the context of epigenomic editors was obtained yet. Created with BioRender.com
Paper: Epigenome Engineering Using dCas Systems for Biomedical Applications and Biotechnology: Current Achievements, Opportunities and Challenges. Maxim A. Kovalev, et al. Int J Mol Sci. 2025 Jul;26(13). PMC12250444, F6
Pathway figure: Epigenomic editors can prevent the onset of neurodegenerative disorders
